# Cinegalline
KEGG compound C10762

## Properties
Formula: C23H30N2O6
Exact mass: 430.2104
Mol weight: 430.49

## Classification
Phytochemical compounds > Alkaloids > Alkaloids derived from lysine > Quinolizidine alkaloids

## Cross-references
CAS: 20772-38-7
PubChem: 12945
ChEBI: 3705
KNApSAcK: C00002217
J-GLOBAL: J15.353B
